A KEGG ortholog group

Pathways:
  Endocytosis (map04144)

Diseases:
  Microcephaly-capillary malformation syndrome (H01872)

Functional classification:
  KEGG Orthology (KO) > Brite Hierarchies > Protein families: metabolism > Peptidases and inhibitors
  KEGG Orthology (KO) > Brite Hierarchies > Protein families: genetic information processing > Membrane trafficking
  KEGG Orthology (KO) > Brite Hierarchies > Protein families: genetic information processing > Ubiquitin system
  Enzymes > 3. Hydrolases > 3.4  Acting on peptide bonds (peptidases) > 3.4.19  Omega peptidases > 3.4.19.12  ubiquitinyl hydrolase 1
  Peptidases and inhibitors > Metallo peptidases > Family M67
  Membrane trafficking > Endosome - Lysosome transport > Others > Others
  Ubiquitin system > Deubiquitinating enzyme (DUB) > Ubiquitin-specific proteases (UBPs) > JAMM

Name of this ortholog: STAM-binding protein
KEGG ortholog K11866
Symbol: STAMBP, AMSH
EC: 3.4.19.12

Genes in model organisms:
  Homo sapiens (human): STAMBP
  Mus musculus (house mouse): Stambp
  Drosophila melanogaster (fruit fly): CG2224
  Arabidopsis thaliana (thale cress): AMSH2, AMSH1, AMSH3
  Rattus norvegicus (rat): Stambp
  Schizosaccharomyces pombe (fission yeast): sst2
  Oryza sativa japonica (Japanese rice): 4324542, 4326798, 4327852

Cross-references:
  GO: 0004843

References:
  McCullough J et al. AMSH is an endosome-associated ubiquitin isopeptidase. J Cell Biol 166:487-92 (2004) doi:10.1083/jcb.200401141
  Ma YM et al. Targeting of AMSH to endosomes is required for epidermal growth factor receptor degradation. J Biol Chem 282:9805-12 (2007) doi:10.1074/jbc.M611635200
